MNXR196659: reaction in the MetaNetX namespace

Reaction: (S)-lactate + NAD(P)H = NAD(P) + (S)-lactaldehyde + H2O
Not balanced or not checked.
EC numbers: 1.2.1

The same reaction in each source database:
- MetaCyc RXN-12165: (S)-lactaldehyde + NAD(P)+ + H2O => (S)-lactate + NAD(P)H + 2 H+
